Pathway: heme O biosynthesis
Organism: Cyanothece sp. (strain PCC 7425 / ATCC 29141)

Class: Porphyrin-containing compound metabolism

Sub-pathway: heme O from protoheme
Step 1 of 1: Protoheme IX farnesyltransferase, gene ctaB (Cyan7425_1209), UniProt B8HMH3, EC 2.5.1.141
  heme b + (2E,6E)-farnesyl diphosphate + H2O = Fe(II)-heme o + diphosphate [RHEA:28070]
  Location: Cell inner membrane; Multi-pass membrane protein
  Evidence for the pathway: by sequence model
